Ortholog: homoisocitrate dehydrogenase
KEGG ortholog K05824
Symbol: LYS12
EC: 1.1.1.87

Reactions catalysed
  Homoisocitrate + NAD+ <=> 2-Oxoadipate + CO2 + NADH + H+ (R01934)
  Oxaloglutarate <=> 2-Oxoadipate + CO2 (R01936)
  Homoisocitrate + NAD+ <=> Oxaloglutarate + NADH + H+ (R04862)

Pathways
  Lysine biosynthesis (map00300)
  Metabolic pathways (map01100)
  Biosynthesis of secondary metabolites (map01110)
  Microbial metabolism in diverse environments (map01120)
  2-Oxocarboxylic acid metabolism (map01210)
  Biosynthesis of amino acids (map01230)

Modules
  Lysine biosynthesis, AAA pathway, 2-oxoglutarate => 2-aminoadipate => lysine (M00030)
  Lysine biosynthesis, 2-oxoglutarate => 2-oxoadipate (M00433)

Functional classification
  Enzymes > 1. Oxidoreductases > 1.1  Acting on the CH-OH group of donors > 1.1.1  With NAD+ or NADP+ as acceptor > 1.1.1.87  homoisocitrate dehydrogenase
  Enzymes of 2-oxocarboxylic acid metabolism [br01601.html] > 2-Oxoacid chain elongation

Genes in model organisms
  Saccharomyces cerevisiae (budding yeast): LYS12
  Schizosaccharomyces pombe (fission yeast): lys12

Cross-references
  COG: COG0473
  GO: 0047046

References
  Rowley B and Tucci AF. Homoisocitric dehydrogenase from yeast. Arch Biochem Biophys 141:499-510 (1970) PMID:4395693
